3-(2-hydroxy-4-(1,1-dimethylheptyl)phenyl)-4-(3-hydroxypropyl)cyclohexanol
Danio rerio, Comparative Toxicogenomics Database, MeSH C054649

Effects on cell and tissue processes:
- 3-(2-hydroxy-4-(1,1-dimethylheptyl)phenyl)-4-(3-hydroxypropyl)cyclohexanol affects brain development, in Embryo, Nonmammalian, Brain (PMID 31690747)
- Ethanol promotes the reaction [3-(2-hydroxy-4-(1,1-dimethylheptyl)phenyl)-4-(3-hydroxypropyl)cyclohexanol affects brain development], in Embryo, Nonmammalian, Brain (PMID 31690747)
- SHH protein inhibits the reaction [3-(2-hydroxy-4-(1,1-dimethylheptyl)phenyl)-4-(3-hydroxypropyl)cyclohexanol affects brain development], in Embryo, Nonmammalian, Brain (PMID 31690747)
- SHH protein inhibits the reaction [Ethanol promotes the reaction [3-(2-hydroxy-4-(1,1-dimethylheptyl)phenyl)-4-(3-hydroxypropyl)cyclohexanol affects brain development]], in Embryo, Nonmammalian, Brain (PMID 31690747)
- 3-(2-hydroxy-4-(1,1-dimethylheptyl)phenyl)-4-(3-hydroxypropyl)cyclohexanol affects embryo development, in Embryo, Nonmammalian, Eye (PMID 31690747)
- 3-(2-hydroxy-4-(1,1-dimethylheptyl)phenyl)-4-(3-hydroxypropyl)cyclohexanol affects embryo development, in Embryo, Nonmammalian, Brain (PMID 31690747)
- Ethanol promotes the reaction [3-(2-hydroxy-4-(1,1-dimethylheptyl)phenyl)-4-(3-hydroxypropyl)cyclohexanol affects embryo development], in Embryo, Nonmammalian, Eye (PMID 31690747)
- Ethanol promotes the reaction [3-(2-hydroxy-4-(1,1-dimethylheptyl)phenyl)-4-(3-hydroxypropyl)cyclohexanol affects embryo development], in Embryo, Nonmammalian, Brain (PMID 31690747)
- Rimonabant inhibits the reaction [3-(2-hydroxy-4-(1,1-dimethylheptyl)phenyl)-4-(3-hydroxypropyl)cyclohexanol affects embryo development], in Embryo, Nonmammalian, Eye (PMID 31690747)
- Rimonabant inhibits the reaction [Ethanol promotes the reaction [3-(2-hydroxy-4-(1,1-dimethylheptyl)phenyl)-4-(3-hydroxypropyl)cyclohexanol affects embryo development]], in Embryo, Nonmammalian, Eye (PMID 31690747)
- SHH protein inhibits the reaction [3-(2-hydroxy-4-(1,1-dimethylheptyl)phenyl)-4-(3-hydroxypropyl)cyclohexanol affects embryo development], in Embryo, Nonmammalian, Eye (PMID 31690747)
- SHH protein inhibits the reaction [3-(2-hydroxy-4-(1,1-dimethylheptyl)phenyl)-4-(3-hydroxypropyl)cyclohexanol affects embryo development], in Embryo, Nonmammalian, Brain (PMID 31690747)
- SHH protein inhibits the reaction [Ethanol promotes the reaction [3-(2-hydroxy-4-(1,1-dimethylheptyl)phenyl)-4-(3-hydroxypropyl)cyclohexanol affects embryo development]], in Embryo, Nonmammalian, Eye (PMID 31690747)
- SHH protein inhibits the reaction [Ethanol promotes the reaction [3-(2-hydroxy-4-(1,1-dimethylheptyl)phenyl)-4-(3-hydroxypropyl)cyclohexanol affects embryo development]], in Embryo, Nonmammalian, Brain (PMID 31690747)
- 3-(2-hydroxy-4-(1,1-dimethylheptyl)phenyl)-4-(3-hydroxypropyl)cyclohexanol affects eye development, in Embryo, Nonmammalian, Eye (PMID 31690747)
- Ethanol promotes the reaction [3-(2-hydroxy-4-(1,1-dimethylheptyl)phenyl)-4-(3-hydroxypropyl)cyclohexanol affects eye development], in Embryo, Nonmammalian, Eye (PMID 31690747)
- Rimonabant inhibits the reaction [3-(2-hydroxy-4-(1,1-dimethylheptyl)phenyl)-4-(3-hydroxypropyl)cyclohexanol affects eye development], in Embryo, Nonmammalian, Eye (PMID 31690747)
- Rimonabant inhibits the reaction [Ethanol promotes the reaction [3-(2-hydroxy-4-(1,1-dimethylheptyl)phenyl)-4-(3-hydroxypropyl)cyclohexanol affects eye development]], in Embryo, Nonmammalian, Eye (PMID 31690747)
- SHH protein inhibits the reaction [3-(2-hydroxy-4-(1,1-dimethylheptyl)phenyl)-4-(3-hydroxypropyl)cyclohexanol affects eye development], in Embryo, Nonmammalian, Eye (PMID 31690747)
- SHH protein inhibits the reaction [Ethanol promotes the reaction [3-(2-hydroxy-4-(1,1-dimethylheptyl)phenyl)-4-(3-hydroxypropyl)cyclohexanol affects eye development]], in Embryo, Nonmammalian, Eye (PMID 31690747)
